EC 1.14.14.35: dimethylsulfone monooxygenase

Reaction catalysed:
- dimethyl sulfone + FMNH2 + O2 = methanesulfinate + FMN + formaldehyde + H2O + 2 H(+)
Comments:
- The enzyme, characterized from Pseudomonas spp., is involved in a dimethyl sulfide degradation pathway.
- It is dependent on NAD(P)H-dependent FMN reductase (EC 1.5.1.38, 1.5.1.39, or 1.5.1.42), which provides it with reduced FMN.
- The product, methanesulfinate, is oxidized spontaneously to methanesulfonate in the presence of dioxygen and FMNH2.
Class: Oxidoreductases (EC 1.-.-.-) > Acting on paired donors, with incorporation or reduction of molecular oxygen. The oxygen incorporated need not be derived from O2 (EC 1.14.-.-) > With reduced flavin or flavoprotein as one donor, and incorporation of one atom of oxygen (EC 1.14.14.-)
Rhea reactions: dimethyl sulfone + FMNH2 + O2 = methanesulfinate + FMN + formaldehyde + H2O + 2 H(+) (RHEA:50716); methanesulfinate + FMNH2 + O2 = methanesulfonate + FMN + H2O + H(+) (RHEA:50720)

Swiss-Prot proteins (2 in 2 organisms):
- Pseudomonas fluorescens (strain Pf0-1): sfnG (Q3KC85)
- Pseudomonas putida (Arthrobacter siderocapsulatus): sfnG (Q65YW9)
